A biochemical reaction

## Equation
CO + H2O + Acceptor <=> CO2 + Reduced acceptor

This reaction is carbon-monoxide:acceptor oxidoreductase.
KEGG reaction R00296
